Reaction: myo-inositol + phosphate = myo-inositol monophosphate + H2O
Not balanced or not checked.

The same reaction in each source database:
- MetaCyc: a myo-inositol monophosphate + H2O => myo-inositol + phosphate
- ModelSEED: H2O + Myo-inositol-monophosphates = Phosphate + L-Inositol

Names: myo-inositol-1(or 4)-phosphate phosphohydrolase; L-myo-inositol-1-phosphate phosphatase; RXN-10949.c; inositol 1-phosphatase; inositol monophosphate phosphatase; inositol phosphatase; inositol-1(or 4)-monophosphatase; inositol-phosphate phosphatase; myo-inositol 1-phosphatase; myo-inositol monophosphatase; myo-inositol-1(or 4)-monophosphatase; myo-inositol-1-phosphatase; myo-inositol-phosphate phosphohydrolase; RXN-10949.d
EC numbers: 3.1.3.25 (inositol-phosphate phosphatase)
Source identifiers: MetaCyc RXN-10949, ModelSEED rxn21252, ModelSEED rxn28165
MetaNetX MNXR116604
